One subsystem of Oliveira2022 - GSM Model of the Xylella fastidiosa’s_iMS508 (BioModels MODEL2205020002), a genome-scale metabolic model of Xylella fastidiosa: 1 reaction and 9 genes.

1. 3-Hydroxybenzoate=>Xanthomonadin
   3-Hydroxybenzoate -> Xanthomonadin  (cytoplasmic)
   Genes: B9J09_RS06660 and B9J09_RS06665 and B9J09_RS06670 and fabG [B9J09_RS00765] and B9J09_RS10585 and B9J09_RS10605 and B9J09_RS10610 and B9J09_RS10620 and B9J09_RS09455

Genes: B9J09_RS06660, B9J09_RS06665, B9J09_RS06670, fabG, B9J09_RS10585, B9J09_RS10605, B9J09_RS10610, B9J09_RS10620, B9J09_RS09455

Subsystem: Xanthomonadin Biosynthesis